Regulon: Glycine regulon
Organism: Clostridium sp. SS2/1
Source: RegPrecise 3
Regulator type: RNA regulatory element
Size: 1 genes in 1 operons
Method: comparative genomics reconstruction; positions are relative to the first gene's start codon
Biological process: Glycine metabolism
Effector: Glycine
Regulator family: RF00504
Regulog: Glycine - Clostridiaceae

Regulated operons:
Operon glyP
  Element: AGAAATGAACTCTGG... at -216 (score 61.5)
  glyP (CLOSS21_00738): Sodium/glycine symporter GlyP
